Drug: Furazabol (JAN/INN)
KEGG drug D01158
Also called: Miotolan (TN)

## Properties
* Formula: C20H30N2O2
* Exact mass: 330.2307
* Mol weight: 330.46

## Efficacy
* Anabolic

## Cross-references
* CAS: 1239-29-8
* PubChem: 7848221
* LigandBox: D01158
* NIKKAJI: J868K
